MNXR171349: reaction in the MetaNetX namespace

Reaction: D-cellotetraose (MNXM1371942) + O2 (MNXM735438) = H2O2 (MNXM732620) + D-cellotetraono-1,5-lactone (MNXM747009)
Mass and charge balanced.

The same reaction in each source database:
- Rhea 59660: D-cellotetraose + O2 = D-cellotetraono-1,5-lactone + H2O2
